Pathway figure: Integrated overview of the metabolic changes induced by either a cyclic high ambient temperature or by feeding orotic acid
Paper: Effects of Cyclic High Ambient Temperature and Dietary Supplementation of Orotic Acid, a Pyrimidine Precursor, on Plasma and Muscle Metabolites in Broiler Chickens. Saki Shimamoto, et al. Metabolites. 2020 May;10(5):189. PMC7281580, Figure 2
Text mining of the figure suggests these Homo sapiens genes: MFAP1, BRAP, EMP2

Caption: Integrated overview of the metabolic changes induced by either a cyclic high ambient temperature or by feeding orotic acid. Red arrows indicate high ambient temperature-induced changes in the metabolites, and blue arrows indicate orotic acid-induced changes. The metabolic scheme was based on information gathered from the KEGG PATHWAY Database (http://www.genome.jp/kegg/pathway.html).
